LIPC
Organism: Homo sapiens
Identifier: P11150
Protein name: Hepatic triacylglycerol lipase

Regulation collected from pathway and interaction resources:
- APOE (Apolipoprotein E) activates LIPC [AlzPathway, Wang; PMID 9869645]
- Signalling regulators without a cited paper, each activates LIPC: USF1 [Wang]
- USF1 (Upstream stimulatory factor 1) induces transcription of LIPC [ENCODE-distal, GEREDB, RegNetwork, TRED, TRRUST, DoRothEA confidence A; PMID 15721010, 17016691, 19416648]
- SREBF1 (Sterol regulatory element-binding protein 1) induces transcription of LIPC [GEREDB, NTNU.Curated; PMID 15721010, 22253973]
- SREBF2 (Sterol regulatory element-binding protein 2) induces transcription of LIPC [HOCOMOCO, NTNU.Curated, TRRUST, DoRothEA confidence C; PMID 15721010, 22253973]
- AR (Androgen receptor) regulates transcription of LIPC [HTRIdb; PMID 20610535]
- FOXP3 (Forkhead box protein P3) regulates transcription of LIPC [HTRIdb; PMID 20554955]
- HNF1A (Hepatocyte nuclear factor 1-alpha) induces transcription of LIPC [ExTRI, NTNU.Curated; PMID 16603721]
- HNF4A (Hepatocyte nuclear factor 4-alpha) induces transcription of LIPC [ExTRI, PAZAR, TRRUST, DoRothEA confidence A; PMID 16603721]
- USF2 (Upstream stimulatory factor 2) induces transcription of LIPC [RegNetwork, TRED, TRRUST, DoRothEA confidence A; PMID 19416648]
- Transcription factors without a cited paper, each regulates transcription of LIPC: CEBPA [PAZAR, ReMap, RegNetwork, TRED, DoRothEA confidence A]

Intercellular roles and location: ecm, extracellular, intracellular, secreted